Low-dose radiation responsive genes linked to carcinogenesis
Transcriptional Response of Ex Vivo Human Skin to Ionizing Radiation: Comparison Between Low- and High-Dose Effects. Huguette Albrecht, et al. Radiat Res. ;177(1):69-83. PMC3549263, F3

Networks of low-dose radiation responsive genes linked to carcinogenesis. Gene networks built in MetaCore (version 6.2) are shown. Panel A: CLDN1 network. Transcription of CLDN1 is regulated by HNF4α (hepatocyte nuclear factor α); SP1 (transcription factor) and HFN1 (hepatocyte nuclear factor 1) regulate the transcription of HFN4α; FKHR (Fork Head Box O1) physically interacts with HNF4α and decreases its activity; HNF4α is activated through association with CBP (CREB binding protein); FKHR is acetylated by CBP and deacetylated by Sirtuin 1 (NAD dependent deacetylase); CBP regulates the transcription of PPARGC1 (peroxisome proliferator-associated receptor γ coactivator 1α) and activates SP1 via acetylation; SP1 regulates the transcription of Sirtuin 1 and PPARGC1; PPARGC1 is activated through p38MAPK (p38 mitogen-activated protein kinase) phosphorylation and Sirtuin 1 deacetylation; binding of PPARGC1 activates HNF4α. Panel B: EGFR network. EGFR is activated by autophosphorylation upon ligand binding. Interactions of activated EGFR with cellular components lead to cell proliferation. EGFR recruits the GRB2 (growth factor receptor bound protein 2)/Sos (son of sevenless) complex, leading to activation of the Ras pathway; EGFR phosphorylates IRS-1 (insulin receptor substrate 1) and binding of activated IRS-1 activates GRB2; EGFR inhibits β catenin through phosphorylation; β catenin activates the transcription of IRS-1 and cyclin D1 and inhibits plakoglobin by direct binding to it; IRS 1 activates the transcription of cyclin D1; EGFR phosphorylates HDAC6 (histone deacetylase 6) and reduces its activity; HDAC6 activity is increased by Aurora A (serine/threonine protein kinase 6) phosphorylation, and HDAC6 is regulated at the transcriptional level by p53 (cellular tumor antigen p53); nuclear EGFR/STAT5 (signal transducer and activator of transcription 5) regulates the transcription of Aurora A, whose expression is inhibited by p53; phosphorylation of p53 by Aurora A abrogates p53 DNA binding and transactivation activity. Panel C: ING2 network. ING2 activates TRIP15 (COP9 signalosome complex subunit 2), PCNA (proliferating cell tumor antigen), Sin3A (paired amphipathic helix protein A), p73 (tumor protein) HDAC1 (histone deacetylase 1), and p300 (histone acetyltransferase) through direct binding; ING2 and Sin3A activate MMP13 at the transcriptional level; ING2 activates p53, while p53 inhibits ING2 at the transcriptional level; binding of Sin3A activates MMP13, which in turn regulates the transcription of p73 and MMP13; HDAC1 and p300 inhibit each other; HDAC1 activates MMP13; p300 and PCNA inhibit each other; p300 is a coactivator of p53; p53 inhibits MMP13 at the transcriptional level; p53 and p73 activate each other at the transcriptional level.

Automatic matches of the figure's words to Homo sapiens gene names (unchecked): IRS1, SP1, ING2, PCNA
